Reaction catalysed:
- (R)-4'-phosphopantetheine + ATP + H(+) = 3'-dephospho-CoA + diphosphate
Rhea reactions: (R)-4'-phosphopantetheine + ATP + H(+) = 3'-dephospho-CoA + diphosphate (RHEA:19801)
Cofactors recorded on its proteins: Mg(2+) (661), Mn(2+) (2)
Pathways recorded on its proteins:
- Cofactor biosynthesis; coenzyme A biosynthesis; CoA from (R)-pantothenate (668)
- Cofactor biosynthesis; coenzyme A biosynthesis (15)

Swiss-Prot proteins (681 in 680 organisms):
- Acaryochloris marina (strain MBIC 11017): coaD (B0CAI3)
- Acetivibrio thermocellus (strain ATCC 27405 / DSM 1237 / JCM 9322 / NBRC 103400 / NCIMB 10682 / NRRL B-4536 / VPI 7372) (Clostridium thermocellum): coaD (A3DEX9)
- Acidiphilium cryptum (strain JF-5): coaD (A5FXQ8)
- Acidothermus cellulolyticus (strain ATCC 43068 / DSM 8971 / 11B): coaD (A0LV90)
- Acidovorax ebreus (strain TPSY) (Diaphorobacter sp. (strain TPSY)): coaD (B9MF03)
- Acidovorax sp. (strain JS42): coaD (A1WBK4)
- Acinetobacter baumannii (strain ACICU): coaD (B2HUN5)
- Acinetobacter baumannii (strain AYE): coaD (B0V8I3)
- Acinetobacter baumannii (strain SDF): coaD (B0VTH7)
- Acinetobacter baylyi (strain ATCC 33305 / BD413 / ADP1): coaD (Q6F8K0)
- Actinobacillus pleuropneumoniae serotype 3 (strain JL03): coaD (B0BQ73)
- Actinobacillus pleuropneumoniae serotype 5b (strain L20): coaD (A3N1D7)
- Actinobacillus pleuropneumoniae serotype 7 (strain AP76): coaD (B3GY20)
- Actinobacillus succinogenes (strain ATCC 55618 / DSM 22257 / CCUG 43843 / 130Z): coaD (A6VM51)
- Aeromonas hydrophila subsp. hydrophila (strain ATCC 7966 / DSM 30187 / BCRC 13018 / CCUG 14551 / JCM 1027 / KCTC 2358 / NCIMB 9240 / NCTC 8049): coaD (A0KEN4)
- Aeromonas salmonicida (strain A449): coaD (A4STC9)
- Afipia carboxidovorans (strain ATCC 49405 / DSM 1227 / KCTC 32145 / OM5) (Oligotropha carboxidovorans): coaD (B6JFC5)
- Agathobacter rectalis (strain ATCC 33656 / DSM 3377 / JCM 17463 / KCTC 5835 / VPI 0990) (Eubacterium rectale): coaD (C4Z9Y1)
- Agrobacterium fabrum (strain C58 / ATCC 33970) (Agrobacterium tumefaciens (strain C58)): coaD (Q8UES4)
- Aliivibrio fischeri (strain ATCC 700601 / ES114) (Vibrio fischeri): coaD (Q5E8L9)
- Aliivibrio fischeri (strain MJ11) (Vibrio fischeri): coaD (B5FFG3)
- Aliivibrio salmonicida (strain LFI1238) (Vibrio salmonicida (strain LFI1238)): coaD (B6EPN7)
- Alkalilimnicola ehrlichii (strain ATCC BAA-1101 / DSM 17681 / MLHE-1): coaD (Q0A592)
- Alkaliphilus metalliredigens (strain QYMF): coaD (A6TRV0)
- Alkaliphilus oremlandii (strain OhILAs) (Clostridium oremlandii (strain OhILAs)): coaD (A8MHA0)
- Allochromatium vinosum (strain ATCC 17899 / DSM 180 / NBRC 103801 / NCIMB 10441 / D) (Chromatium vinosum): coaD (P71154)
- Alteromonas mediterranea (strain DSM 17117 / CIP 110805 / LMG 28347 / Deep ecotype): coaD (B4S2C7)
- Anaeromyxobacter dehalogenans (strain 2CP-C): coaD (Q2IIM3)
- Anaeromyxobacter dehalogenans (strain ATCC BAA-258 / DSM 21875 / 2CP-1): coaD (B8J9D7)
- Anaeromyxobacter sp. (strain Fw109-5): coaD (A7HC22)
- Anaeromyxobacter sp. (strain K): coaD (B4UCU5)
- Anoxybacillus flavithermus (strain DSM 21510 / WK1): coaD (B7GGK2)
- Aquifex aeolicus (strain VF5): coaD (O66614)
- Arabidopsis thaliana (Mouse-ear cress): COAD (Q9ZPV8)
- Archaeoglobus fulgidus (strain ATCC 49558 / DSM 4304 / JCM 9628 / NBRC 100126 / VC-16): coaD (O28077)
- Aromatoleum aromaticum (strain DSM 19018 / LMG 30748 / EbN1) (Azoarcus sp. (strain EbN1)): coaD (Q5P730)
- Arthrobacter sp. (strain FB24): coaD (A0JXW3)
- Azoarcus olearius: coaD (A1K3H4)
- Azotobacter vinelandii (strain DJ / ATCC BAA-1303): coaD (C1DIB2)
- Bacillus anthracis: coaD (Q81W43)
- Bacillus anthracis (strain A0248): coaD (C3P6T7)
- Bacillus anthracis (strain CDC 684 / NRRL 3495): coaD (C3LHZ4)
- Bacillus cereus (strain 03BB102): coaD (C1EPU3)
- Bacillus cereus (strain AH187): coaD (B7HMA9)
- Bacillus cereus (strain AH820): coaD (B7JK17)
- Bacillus cereus (strain ATCC 10987 / NRS 248): coaD (Q732D8)
- Bacillus cereus (strain ATCC 14579 / DSM 31 / CCUG 7414 / JCM 2152 / NBRC 15305 / NCIMB 9373 / NCTC 2599 / NRRL B-3711): coaD (Q819P1)
- Bacillus cereus (strain B4264): coaD (B7H6R5)
- Bacillus cereus (strain G9842): coaD (B7IVG6)
- Bacillus cereus (strain Q1): coaD (B9IW07)
- Bacillus cereus (strain ZK / E33L): coaD (Q635Z7)
- Bacillus cytotoxicus (strain DSM 22905 / CIP 110041 / 391-98 / NVH 391-98): coaD (A7GRV8)
- Bacillus licheniformis (strain ATCC 14580 / DSM 13 / JCM 2505 / CCUG 7422 / NBRC 12200 / NCIMB 9375 / NCTC 10341 / NRRL NRS-1264 / Gibson 46): coaD (Q65JZ9)
- Bacillus mycoides (strain KBAB4) (Bacillus weihenstephanensis): coaD (A9VU91)
- Bacillus pumilus (strain SAFR-032): coaD (A8FCW1)
- Bacillus subtilis (strain 168): coaD (O34797)
- Bacillus thuringiensis (strain Al Hakam): coaD (A0RHU9)
- Bacillus thuringiensis subsp. konkukian (strain 97-27): coaD (Q6HEN5)
- Bacillus velezensis (strain DSM 23117 / BGSC 10A6 / LMG 26770 / FZB42) (Bacillus amyloliquefaciens subsp. plantarum): coaD (A7Z4C5)
- Bacteroides fragilis (strain ATCC 25285 / DSM 2151 / CCUG 4856 / JCM 11019 / LMG 10263 / NCTC 9343 / Onslow / VPI 2553 / EN-2): coaD (Q5L7F1)
- Bacteroides fragilis (strain YCH46): coaD (Q64MK4)
- Bacteroides thetaiotaomicron (strain ATCC 29148 / DSM 2079 / JCM 5827 / CCUG 10774 / NCTC 10582 / VPI-5482 / E50): coaD (Q8A3C0)
- Bartonella bacilliformis (strain ATCC 35685 / KC583 / Herrer 020/F12,63): coaD (Q8RT67)
- Bartonella henselae (strain ATCC 49882 / DSM 28221 / CCUG 30454 / Houston 1) (Rochalimaea henselae): coaD (Q6G304)
- Bartonella quintana (strain Toulouse) (Rochalimaea quintana): coaD (Q6FZG1)
- Bartonella tribocorum (strain DSM 28219 / CCUG 45778 / CIP 105476 / IBS 506): coaD (A9IVT5)
- Bdellovibrio bacteriovorus (strain ATCC 15356 / DSM 50701 / NCIMB 9529 / HD100): coaD (Q6MQ60)
- Beijerinckia indica subsp. indica (strain ATCC 9039 / DSM 1715 / NCIMB 8712): coaD (B2IHR4)
- Bifidobacterium animalis subsp. lactis (strain AD011): coaD (B8DVS0)
- Bifidobacterium longum (strain DJO10A): coaD (B3DTL4)
- Bifidobacterium longum (strain NCC 2705): coaD (Q8G7H5)
- Bifidobacterium longum subsp. infantis (strain ATCC 15697 / DSM 20088 / JCM 1222 / NCTC 11817 / S12): coaD (B7GN19)
- Blochmanniella pennsylvanica (strain BPEN): coaD (Q491X2)
- Bordetella avium (strain 197N): coaD (Q2KY40)
- Bordetella bronchiseptica (strain ATCC BAA-588 / NCTC 13252 / RB50) (Alcaligenes bronchisepticus): coaD (Q7WNU4)
- Bordetella parapertussis (strain 12822 / ATCC BAA-587 / NCTC 13253): coaD (Q7W154)
- Bordetella pertussis (strain Tohama I / ATCC BAA-589 / NCTC 13251): coaD (Q7VTP4)
- Bordetella petrii (strain ATCC BAA-461 / DSM 12804 / CCUG 43448 / CIP 107267 / Se-1111R): coaD (A9I6L9)
- Borrelia duttonii (strain Ly): coaD (B5RMP6)
- Borrelia garinii subsp. bavariensis (strain ATCC BAA-2496 / DSM 23469 / PBi) (Borreliella bavariensis): coaD (Q660H0)
- Borrelia hermsii (strain HS1 / DAH): coaD (B2S145)
- Borrelia recurrentis (strain A1): coaD (B5RQ42)
- Borrelia turicatae (strain 91E135): coaD (A1R0C7)
- Borreliella afzelii (strain PKo) (Borrelia afzelii): coaD (Q0SMF3)
- Borreliella burgdorferi (strain ATCC 35210 / DSM 4680 / CIP 102532 / B31) (Borrelia burgdorferi): coaD (O51645)
- Borreliella burgdorferi (strain ZS7) (Borrelia burgdorferi): coaD (B7J0E9)
- Brachyspira hyodysenteriae (strain ATCC 49526 / WA1): coaD (C0R0Q0)
- Bradyrhizobium diazoefficiens (strain JCM 10833 / BCRC 13528 / IAM 13628 / NBRC 14792 / USDA 110): coaD (Q89L55)
- Bradyrhizobium sp. (strain BTAi1 / ATCC BAA-1182): coaD (A5EJR7)
- Bradyrhizobium sp. (strain ORS 278): coaD (A4YV23)
- Brucella abortus (strain 2308): coaD (Q2YPY4)
- Brucella abortus (strain S19): coaD (B2S5U8)
- Brucella abortus biovar 1 (strain 9-941): coaD (Q57D42)
- Brucella anthropi (strain ATCC 49188 / DSM 6882 / CCUG 24695 / JCM 21032 / LMG 3331 / NBRC 15819 / NCTC 12168 / Alc 37) (Ochrobactrum anthropi): coaD (A6X0Z2)
- Brucella canis (strain ATCC 23365 / NCTC 10854 / RM-666): coaD (A9M5A7)
- Brucella melitensis biotype 1 (strain ATCC 23456 / CCUG 17765 / NCTC 10094 / 16M): coaD (P63814)
- Brucella melitensis biotype 2 (strain ATCC 23457): coaD (C0RJ68)
- Brucella ovis (strain ATCC 25840 / 63/290 / NCTC 10512): coaD (A5VQM2)
- Brucella suis (strain ATCC 23445 / NCTC 10510): coaD (B0CGP5)
- Brucella suis biovar 1 (strain 1330): coaD (P63815)
- Buchnera aphidicola subsp. Acyrthosiphon pisum (strain 5A): coaD (B8D8E6)
- Buchnera aphidicola subsp. Acyrthosiphon pisum (strain APS) (Acyrthosiphon pisum symbiotic bacterium): coaD (P57643)
- Buchnera aphidicola subsp. Acyrthosiphon pisum (strain Tuc7): coaD (B8D8A3)
- Buchnera aphidicola subsp. Schizaphis graminum (strain Sg): coaD (Q9Z613)
- Burkholderia ambifaria (strain ATCC BAA-244 / DSM 16087 / CCUG 44356 / LMG 19182 / AMMD) (Burkholderia cepacia (strain AMMD)): coaD (Q0BBQ0)
- Burkholderia ambifaria (strain MC40-6): coaD (B1YN57)
- Burkholderia cenocepacia (strain ATCC BAA-245 / DSM 16553 / LMG 16656 / NCTC 13227 / J2315 / CF5610) (Burkholderia cepacia (strain J2315)): coaD (B4EAQ8)
- Burkholderia cenocepacia (strain HI2424): coaD (A0KAN0)
- Burkholderia lata (strain ATCC 17760 / DSM 23089 / LMG 22485 / NCIMB 9086 / R18194 / 383): coaD (Q39CT5)
- Burkholderia mallei (strain ATCC 23344): coaD (Q62FB8)
- Burkholderia mallei (strain NCTC 10229): coaD (A2S6B1)
- Burkholderia mallei (strain NCTC 10247): coaD (A3MQB0)
- Burkholderia mallei (strain SAVP1): coaD (A1UZP1)
- Burkholderia multivorans (strain ATCC 17616 / 249): coaD (A9AEW9)
- Burkholderia orbicola (strain AU 1054): coaD (Q1BTG1)
- Burkholderia orbicola (strain MC0-3): coaD (B1JYQ4)
- Burkholderia pseudomallei (strain 1106a): coaD (A3NR92)
- Burkholderia pseudomallei (strain 1710b): coaD (Q3JW91)
- Burkholderia pseudomallei (strain 668): coaD (A3N5J6)
- Burkholderia pseudomallei (strain K96243): coaD (Q63XM3)
- Burkholderia thailandensis (strain ATCC 700388 / DSM 13276 / CCUG 48851 / CIP 106301 / E264): coaD (Q2T1C2)
- Burkholderia vietnamiensis (strain G4 / LMG 22486) (Burkholderia cepacia (strain R1808)): coaD (A4JI00)
- Caldanaerobacter subterraneus subsp. tengcongensis (strain DSM 15242 / JCM 11007 / NBRC 100824 / MB4) (Thermoanaerobacter tengcongensis): coaD (Q8R9U9)
- Caldicellulosiruptor bescii (strain ATCC BAA-1888 / DSM 6725 / KCTC 15123 / Z-1320) (Anaerocellum thermophilum): coaD (B9MRM3)
- Caldicellulosiruptor saccharolyticus (strain ATCC 43494 / DSM 8903 / Tp8T 6331): coaD (A4XKE2)
- Campylobacter concisus (strain 13826): coaD (A7ZDJ9)
- Campylobacter curvus (strain 525.92): coaD (A7GYG9)
- Campylobacter fetus subsp. fetus (strain 82-40): coaD (A0RPD1)
- Campylobacter hominis (strain ATCC BAA-381 / DSM 21671 / CCUG 45161 / LMG 19568 / NCTC 13146 / CH001A): coaD (A7I1U3)
- Campylobacter jejuni (strain RM1221): coaD (Q5HV25)
- Campylobacter jejuni subsp. doylei (strain ATCC BAA-1458 / RM4099 / 269.97): coaD (A7H475)
- Campylobacter jejuni subsp. jejuni serotype O:2 (strain ATCC 700819 / NCTC 11168): coaD (Q9PPF2)
- Campylobacter jejuni subsp. jejuni serotype O:23/36 (strain 81-176): coaD (A1VZB5)
- Campylobacter jejuni subsp. jejuni serotype O:6 (strain 81116 / NCTC 11828): coaD (A8FLI0)
- Carboxydothermus hydrogenoformans (strain ATCC BAA-161 / DSM 6008 / Z-2901): coaD (Q3AC43)
- Caulobacter sp. (strain K31): coaD (B0SZS4)
- Caulobacter vibrioides (strain ATCC 19089 / CIP 103742 / CB 15) (Caulobacter crescentus): coaD (P58103)
- Caulobacter vibrioides (strain NA1000 / CB15N) (Caulobacter crescentus): coaD (B8GVE7)
- Cereibacter sphaeroides (strain ATCC 17023 / DSM 158 / JCM 6121 / CCUG 31486 / LMG 2827 / NBRC 12203 / NCIMB 8253 / ATH 2.4.1.) (Rhodobacter sphaeroides): coaD (Q3J263)
- Cereibacter sphaeroides (strain ATCC 17025 / ATH 2.4.3) (Rhodobacter sphaeroides): coaD (A4WSC5)
- Cereibacter sphaeroides (strain ATCC 17029 / ATH 2.4.9) (Rhodobacter sphaeroides): coaD (A3PK50)
- Chelativorans sp. (strain BNC1): coaD (Q11IH7)
- Chlorobaculum parvum (strain DSM 263 / NCIMB 8327) (Chlorobium vibrioforme subsp. thiosulfatophilum): coaD (B3QNZ9)
- Chlorobaculum tepidum (strain ATCC 49652 / DSM 12025 / NBRC 103806 / TLS) (Chlorobium tepidum): coaD (Q8KDS9)
- Chlorobium chlorochromatii (strain CaD3): coaD (Q3AQM9)
- Chlorobium limicola (strain DSM 245 / NBRC 103803 / 6330): coaD (B3ECH9)
- Chlorobium luteolum (strain DSM 273 / BCRC 81028 / 2530) (Pelodictyon luteolum): coaD (Q3B3M9)
- Chlorobium phaeobacteroides (strain BS1): coaD (B3EQL4)
- Chlorobium phaeobacteroides (strain DSM 266 / SMG 266 / 2430): coaD (A1BF85)
- Chloroflexus aggregans (strain MD-66 / DSM 9485): coaD (B8G6P2)
- Chloroflexus aurantiacus (strain ATCC 29364 / DSM 637 / Y-400-fl): coaD (B9LJG5)
- Chloroflexus aurantiacus (strain ATCC 29366 / DSM 635 / J-10-fl): coaD (A9WH99)
- Christiangramia forsetii (strain DSM 17595 / CGMCC 1.15422 / KT0803) (Gramella forsetii): coaD (A0M4U6)
- Chromobacterium violaceum (strain ATCC 12472 / DSM 30191 / JCM 1249 / CCUG 213 / NBRC 12614 / NCIMB 9131 / NCTC 9757 / MK): coaD (Q7NZ19)
- Chromohalobacter israelensis (strain ATCC BAA-138 / DSM 3043 / CIP 106854 / NCIMB 13768 / 1H11) (Chromohalobacter salexigens): coaD (Q1QTC8)
- Citrifermentans bemidjiense (strain ATCC BAA-1014 / DSM 16622 / JCM 12645 / Bem) (Geobacter bemidjiensis): coaD (B5EB44)
- Citrobacter koseri (strain ATCC BAA-895 / CDC 4225-83 / SGSC4696): coaD (A8ARM1)
- Clavibacter michiganensis subsp. michiganensis (strain NCPPB 382): coaD (A5CQP6)
- Clavibacter sepedonicus (Clavibacter michiganensis subsp. sepedonicus): coaD (B0REL6)
- Clostridium acetobutylicum (strain ATCC 824 / DSM 792 / JCM 1419 / IAM 19013 / LMG 5710 / NBRC 13948 / NRRL B-527 / VKM B-1787 / 2291 / W): coaD (Q97IB2)
- Clostridium beijerinckii (strain ATCC 51743 / NCIMB 8052) (Clostridium acetobutylicum): coaD (A6LSL2)
- Clostridium botulinum (strain 657 / Type Ba4): coaD (C3L0J4)
- Clostridium botulinum (strain ATCC 19397 / Type A): coaD (A7FW59)
- Clostridium botulinum (strain Alaska E43 / Type E3): coaD (B2V4C6)
- Clostridium botulinum (strain Eklund 17B / Type B): coaD (B2TJ12)
- Clostridium botulinum (strain Hall / ATCC 3502 / NCTC 13319 / Type A): coaD (A5I4S1)
- Clostridium botulinum (strain Kyoto / Type A2): coaD (C1FSR3)
- Clostridium botulinum (strain Langeland / NCTC 10281 / Type F): coaD (A7GG79)
- Clostridium botulinum (strain Loch Maree / Type A3): coaD (B1KX43)
- Clostridium botulinum (strain Okra / Type B1): coaD (B1IIK4)
- Clostridium kluyveri (strain ATCC 8527 / DSM 555 / NBRC 12016 / NCIMB 10680 / K1): coaD (A5N7Z7)
- Clostridium kluyveri (strain NBRC 12016): coaD (B9E1F8)
- Clostridium novyi (strain NT): coaD (A0Q101)
- Clostridium perfringens (strain 13 / Type A): coaD (Q8XJM7)
- Clostridium perfringens (strain ATCC 13124 / DSM 756 / JCM 1290 / NCIMB 6125 / NCTC 8237 / Type A): coaD (Q0TPM5)
- Clostridium perfringens (strain SM101 / Type A): coaD (Q0SS92)
- Clostridium tetani (strain Massachusetts / E88): coaD (Q895N8)
- Coprothermobacter proteolyticus (strain ATCC 35245 / DSM 5265 / OCM 4 / BT): coaD (B5Y7V9)
- Corynebacterium diphtheriae (strain ATCC 700971 / NCTC 13129 / Biotype gravis): coaD (Q6NHJ8)
- Corynebacterium efficiens (strain DSM 44549 / YS-314 / AJ 12310 / JCM 11189 / NBRC 100395): coaD (Q8FPP9)
- Corynebacterium glutamicum (strain ATCC 13032 / DSM 20300 / JCM 1318 / BCRC 11384 / CCUG 27702 / LMG 3730 / NBRC 12168 / NCIMB 10025 / NRRL B-2784 / 534): coaD (Q8NQU5)
- Corynebacterium glutamicum (strain R): coaD (A4QDU2)
- Coxiella burnetii (strain CbuG_Q212) (Coxiella burnetii (strain Q212)): coaD (B6J216)
- Coxiella burnetii (strain CbuK_Q154) (Coxiella burnetii (strain Q154)): coaD (B6J5S3)
- Coxiella burnetii (strain Dugway 5J108-111): coaD (A9KCX4)
- Coxiella burnetii (strain RSA 331 / Henzerling II): coaD (A9NB23)
- Coxiella burnetii (strain RSA 493 / Nine Mile phase I): coaD (Q83EM7)
- Crocosphaera subtropica (strain ATCC 51142 / BH68) (Cyanothece sp. (strain ATCC 51142)): coaD (B1WS35)
- Cronobacter sakazakii (strain ATCC BAA-894) (Enterobacter sakazakii): coaD (A7MQ98)
- Cupriavidus metallidurans (strain ATCC 43123 / DSM 2839 / NBRC 102507 / CH34) (Ralstonia metallidurans): coaD (Q1LRQ5)
- Cupriavidus necator (strain ATCC 17699 / DSM 428 / KCTC 22496 / NCIMB 10442 / H16 / Stanier 337) (Ralstonia eutropha): coaD (Q0KEQ3)
- Cupriavidus pinatubonensis (strain JMP 134 / LMG 1197) (Cupriavidus necator (strain JMP 134)): coaD (Q476G3)
- Cupriavidus taiwanensis (strain DSM 17343 / BCRC 17206 / CCUG 44338 / CIP 107171 / LMG 19424 / R1) (Ralstonia taiwanensis (strain LMG 19424)): coaD (B2AGT3)
- Cutibacterium acnes (strain DSM 16379 / KPA171202) (Propionibacterium acnes): coaD (Q6A7Q4)
- Cyanothece sp. (strain PCC 7425 / ATCC 29141): coaD (B8HPS4)
- Cytophaga hutchinsonii (strain ATCC 33406 / DSM 1761 / CIP 103989 / NBRC 15051 / NCIMB 9469 / D465): coaD (Q11RP5)
- Dehalococcoides mccartyi (strain ATCC BAA-2100 / JCM 16839 / KCTC 5957 / BAV1): coaD (A5FSN4)
- Dehalococcoides mccartyi (strain ATCC BAA-2266 / KCTC 15142 / 195) (Dehalococcoides ethenogenes (strain 195)): coaD (Q3ZA11)
- Dehalococcoides mccartyi (strain CBDB1): coaD (Q3ZWQ5)
- Deinococcus deserti (strain DSM 17065 / CIP 109153 / LMG 22923 / VCD115): coaD (C1CY24)
- Deinococcus geothermalis (strain DSM 11300 / CIP 105573 / AG-3a): coaD (Q1J1P5)
- Deinococcus radiodurans (strain ATCC 13939 / DSM 20539 / JCM 16871 / CCUG 27074 / LMG 4051 / NBRC 15346 / NCIMB 9279 / VKM B-1422 / R1): coaD (Q9RWM4)
- Desulfatibacillum aliphaticivorans: coaD (B8FI62)
- Desulfitobacterium hafniense (strain DSM 10664 / DCB-2): coaD (B8FTK5)
- Desulfitobacterium hafniense (strain Y51): coaD (Q24XZ0)
- Desulforamulus reducens (strain ATCC BAA-1160 / DSM 100696 / MI-1) (Desulfotomaculum reducens): coaD (A4J698)
- Desulforudis audaxviator (strain MP104C): coaD (B1I2E4)
- Desulfosudis oleivorans (strain DSM 6200 / JCM 39069 / Hxd3) (Desulfococcus oleovorans): coaD (A8ZXR7)
- Desulfotalea psychrophila (strain LSv54 / DSM 12343): coaD (Q6AJH7)
- Dichelobacter nodosus (strain VCS1703A): coaD (A5EXY9)
- Dictyoglomus thermophilum (strain ATCC 35947 / DSM 3960 / H-6-12): coaD (B5YEA6)
- Dictyoglomus turgidum (strain DSM 6724 / Z-1310): coaD (B8E2S1)
- Dinoroseobacter shibae (strain DSM 16493 / NCIMB 14021 / DFL 12): coaD (A8LME1)
- Ectopseudomonas mendocina (strain ymp) (Pseudomonas mendocina): coaD (A4Y022)
- Edwardsiella ictaluri (strain 93-146): coaD (C5B9D9)
- Enterobacter sp. (strain 638): coaD (A4W515)
- Enterococcus faecalis (strain ATCC 700802 / V583): coaD (Q831P9)
- Erwinia tasmaniensis (strain DSM 17950 / CFBP 7177 / CIP 109463 / NCPPB 4357 / Et1/99): coaD (B2VF71)
- Escherichia coli (strain 55989 / EAEC): coaD (B7L747)
- Escherichia coli (strain ATCC 8739 / DSM 1576 / NBRC 3972 / NCIMB 8545 / WDCM 00012 / Crooks): coaD (B1IZF9)
- Escherichia coli (strain K12 / DH10B): coaD (B1X968)
- Escherichia coli (strain K12 / MC4100 / BW2952): coaD (C4ZXM6)
- Escherichia coli (strain K12): coaD (P0A6I6)
- Escherichia coli (strain SE11): coaD (B6I3L1)
- Escherichia coli (strain SMS-3-5 / SECEC): coaD (B1LK71)
- Escherichia coli (strain UTI89 / UPEC): coaD (Q1R4V9)
- Escherichia coli O127:H6 (strain E2348/69 / EPEC): coaD (B7ULI9)
- Escherichia coli O139:H28 (strain E24377A / ETEC): coaD (A7ZTI5)
- Escherichia coli O157:H7: coaD (P0A6I7)
- Escherichia coli O157:H7 (strain EC4115 / EHEC): coaD (B5YWD2)
- Escherichia coli O17:K52:H18 (strain UMN026 / ExPEC): coaD (B7NET8)
- Escherichia coli O45:K1 (strain S88 / ExPEC): coaD (B7MFJ5)
- Escherichia coli O6:H1 (strain CFT073 / ATCC 700928 / UPEC): coaD (Q8FC88)
- Escherichia coli O6:K15:H31 (strain 536 / UPEC): coaD (Q0TBH5)
- Escherichia coli O7:K1 (strain IAI39 / ExPEC): coaD (B7NPE0)
- Escherichia coli O8 (strain IAI1): coaD (B7M4B8)
- Escherichia coli O81 (strain ED1a): coaD (B7N1T5)
- Escherichia coli O9:H4 (strain HS): coaD (A8A696)
- Escherichia fergusonii (strain ATCC 35469 / DSM 13698 / CCUG 18766 / IAM 14443 / JCM 21226 / LMG 7866 / NBRC 102419 / NCTC 12128 / CDC 0568-73): coaD (B7LVJ5)
- Exiguobacterium artemiae (strain DSM 17290 / CCUG 55495 / CIP 109462 / JCM 13490 / 255-15) (Exiguobacterium sibiricum): coaD (B1YIV1)
- Exiguobacterium sp. (strain ATCC BAA-1283 / AT1b): coaD (C4L5T1)
- Finegoldia magna (strain ATCC 29328 / DSM 20472 / WAL 2508) (Peptostreptococcus magnus): coaD (B0S155)
- Flavobacterium johnsoniae (strain ATCC 17061 / DSM 2064 / JCM 8514 / BCRC 14874 / CCUG 350202 / NBRC 14942 / NCIMB 11054 / UW101) (Cytophaga johnsonae): coaD (A5FGN1)
- Flavobacterium psychrophilum (strain ATCC 49511 / DSM 21280 / CIP 103535 / JIP02/86): coaD (A6GXD6)
- Francisella philomiragia subsp. philomiragia (strain ATCC 25017 / CCUG 19701 / FSC 153 / O#319-036): coaD (B0TYA1)
- Francisella tularensis subsp. holarctica (strain FTNF002-00 / FTA): coaD (A7ND27)
- Francisella tularensis subsp. holarctica (strain LVS): coaD (Q2A2Q6)
- Francisella tularensis subsp. holarctica (strain OSU18): coaD (Q0BL95)
- Francisella tularensis subsp. mediasiatica (strain FSC147): coaD (B2SHB2)
- Francisella tularensis subsp. novicida (strain ATCC 15482 / CCUG 33449 / U112): coaD (A0Q5Y0)
- Francisella tularensis subsp. tularensis (strain FSC 198): coaD (Q14IN9)
- Francisella tularensis subsp. tularensis (strain SCHU S4 / Schu 4): coaD (Q5NH87)
- Francisella tularensis subsp. tularensis (strain WY96-3418): coaD (A4IZ18)
- Frankia alni (strain DSM 45986 / CECT 9034 / ACN14a): coaD (Q0RDM7)
- Frankia casuarinae (strain DSM 45818 / CECT 9043 / HFP020203 / CcI3): coaD (Q2J6Y5)
- Fusobacterium nucleatum subsp. nucleatum (strain ATCC 25586 / DSM 15643 / BCRC 10681 / CIP 101130 / JCM 8532 / KCTC 2640 / LMG 13131 / VPI 4355): coaD (Q8RGX1)
- Geobacillus kaustophilus (strain HTA426): coaD (Q5L0Z6)
- Geobacillus sp. (strain WCH70): coaD (C5D8K3)
- Geobacillus thermodenitrificans (strain NG80-2): coaD (A4ILY8)
- Geobacter metallireducens (strain ATCC 53774 / DSM 7210 / GS-15): coaD (Q39UT4)
- Geobacter sp. (strain M21): coaD (C6DZ58)
- Geobacter sulfurreducens (strain ATCC 51573 / DSM 12127 / PCA): coaD (Q74DS2)
- Geotalea daltonii (strain DSM 22248 / JCM 15807 / FRC-32) (Geobacter daltonii): coaD (B9M4U3)
- Geotalea uraniireducens (strain Rf4) (Geobacter uraniireducens): coaD (A5G4G0)
- Gillisella ampelina (strain ATCC BAA-846 / DSM 112012 / S4) (Agrobacterium vitis): coaD (B9JWW7)
- Glaesserella parasuis serovar 5 (strain SH0165) (Haemophilus parasuis): coaD (B8F6N2)
- Gloeobacter violaceus (strain ATCC 29082 / PCC 7421): coaD (Q7NMB9)
- Gloeothece citriformis (strain PCC 7424) (Cyanothece sp. (strain PCC 7424)): coaD (B7KEW8)
- Haemophilus ducreyi (strain 35000HP / ATCC 700724): coaD (Q7VNN7)
- Haemophilus influenzae (strain 86-028NP): coaD (Q4QMR6)
- Haemophilus influenzae (strain ATCC 51907 / DSM 11121 / KW20 / Rd): coaD (P44805)
- Haemophilus influenzae (strain PittEE): coaD (A5UE83)
- Haemophilus influenzae (strain PittGG): coaD (A5UHE3)
- Hahella chejuensis (strain KCTC 2396): coaD (Q2SN79)
- Halalkalibacterium halodurans (strain ATCC BAA-125 / DSM 18197 / FERM 7344 / JCM 9153 / C-125) (Bacillus halodurans): coaD (Q9K9Q6)
- Halorhodospira halophila (strain DSM 244 / SL1) (Ectothiorhodospira halophila (strain DSM 244 / SL1)): coaD (A1WZG0)
- Hamiltonella defensa subsp. Acyrthosiphon pisum (strain 5AT): coaD (C4K764)
- Helicobacter acinonychis (strain Sheeba): coaD (Q17V95)
- Helicobacter hepaticus (strain ATCC 51449 / 3B1): coaD (Q7VGG0)
- Helicobacter pylori (strain ATCC 700392 / 26695) (Campylobacter pylori): coaD (O26010)
- Helicobacter pylori (strain DSM 105292 / G27): coaD (B5Z994)
- Helicobacter pylori (strain HPAG1): coaD (Q1CRB7)
- Helicobacter pylori (strain J99 / ATCC 700824) (Campylobacter pylori J99): coaD (Q9ZJE4)
- Helicobacter pylori (strain P12): coaD (B6JNX3)
- Helicobacter pylori (strain Shi470): coaD (B2UVM0)
- Heliobacterium modesticaldum (strain ATCC 51547 / Ice1): coaD (B0TGU9)
- Herminiimonas arsenicoxydans: coaD (A4G927)
- Herpetosiphon aurantiacus (strain ATCC 23779 / DSM 785 / 114-95): coaD (A9AWY7)
- Histophilus somni (strain 129Pt) (Haemophilus somnus): coaD (Q0I593)
- Histophilus somni (strain 2336) (Haemophilus somnus): coaD (B0URI7)
- Homo sapiens (Human): COASY (Q13057)
- Hydrogenovibrio crunogenus (strain DSM 25203 / XCL-2) (Thiomicrospira crunogena): coaD (Q31EA3)
- Idiomarina loihiensis (strain ATCC BAA-735 / DSM 15497 / L2-TR): coaD (Q5QUN6)
- Janthinobacterium sp. (strain Marseille) (Minibacterium massiliensis): coaD (A6T2S8)
- Klebsiella pneumoniae: coaD (Q9XC89)
- Klebsiella pneumoniae subsp. pneumoniae (strain ATCC 700721 / MGH 78578): coaD (A6TFM5)
- Klebsiella variicola (strain 342) (Klebsiella pneumoniae): coaD (B5XTG9)
- Kocuria rhizophila (strain ATCC 9341 / DSM 348 / NBRC 103217 / DC2201): coaD (B2GFL8)
- Kosmotoga olearia (strain ATCC BAA-1733 / DSM 21960 / TBF 19.5.1): coaD (C5CFP6)
- Lachnoclostridium phytofermentans (strain ATCC 700394 / DSM 18823 / ISDg) (Clostridium phytofermentans): coaD (A9KNU8)
- Lachnospira eligens (strain ATCC 27750 / DSM 3376 / VPI C15-48 / C15-B4) (Eubacterium eligens): coaD (C4Z0C3)
- Lacticaseibacillus casei (strain BL23) (Lactobacillus casei): coaD (B3WE28)
- Lacticaseibacillus paracasei (strain ATCC 334 / BCRC 17002 / CCUG 31169 / CIP 107868 / KCTC 3260 / NRRL B-441) (Lactobacillus paracasei): coaD (Q039M3)
- Lactiplantibacillus plantarum (strain ATCC BAA-793 / NCIMB 8826 / WCFS1) (Lactobacillus plantarum): coaD (Q88VC8)
- Lactobacillus acidophilus (strain ATCC 700396 / NCK56 / N2 / NCFM): coaD (Q5FKS7)
- Lactobacillus gasseri (strain ATCC 33323 / DSM 20243 / BCRC 14619 / CIP 102991 / JCM 1131 / KCTC 3163 / NCIMB 11718 / NCTC 13722 / AM63): coaD (Q042S6)
- Lactobacillus helveticus (strain DPC 4571): coaD (A8YUR4)
- Lactobacillus johnsonii (strain CNCM I-12250 / La1 / NCC 533): coaD (Q74JV6)
- Lactococcus lactis subsp. cremoris (strain MG1363): coaD (A2RNW2)
- Lactococcus lactis subsp. cremoris (strain SK11): coaD (Q02VX0)
- Lactococcus lactis subsp. lactis (strain IL1403) (Streptococcus lactis): coaD (Q9CDQ6)
- Latilactobacillus sakei subsp. sakei (strain 23K) (Lactobacillus sakei subsp. sakei): coaD (Q38WQ7)
- Lawsonia intracellularis (strain PHE/MN1-00): coaD (Q1MRN8)
- Legionella pneumophila (strain Corby): coaD (A5IH08)
- Legionella pneumophila (strain Lens): coaD (Q5WYZ4)
- Legionella pneumophila (strain Paris): coaD (Q5X7J6)
- Legionella pneumophila subsp. pneumophila (strain Philadelphia 1 / ATCC 33152 / DSM 7513): coaD (Q5ZY26)
- Leifsonia xyli subsp. xyli (strain CTCB07): coaD (Q6AFJ7)
- Leptospira biflexa serovar Patoc (strain Patoc 1 / ATCC 23582 / Paris): coaD (B0SJR1)
- Leptospira biflexa serovar Patoc (strain Patoc 1 / Ames): coaD (B0S9J5)
- Leptospira borgpetersenii serovar Hardjo-bovis (strain JB197): coaD (Q04P85)
- Leptospira borgpetersenii serovar Hardjo-bovis (strain L550): coaD (Q056E9)
- Leptospira interrogans serogroup Icterohaemorrhagiae serovar Lai (strain 56601): coaD (Q8EYP6)
- Leptospira interrogans serogroup Icterohaemorrhagiae serovar copenhageni (strain Fiocruz L1-130): coaD (Q72M66)
- Leuconostoc citreum (strain KM20): coaD (B1MXS2)
- Leuconostoc mesenteroides subsp. mesenteroides (strain ATCC 8293 / DSM 20343 / BCRC 11652 / CCM 1803 / JCM 6124 / NCDO 523 / NBRC 100496 / NCIMB 8023 / NCTC 12954 / NRRL B-1118 / 37Y): coaD (Q03VT9)
- Levilactobacillus brevis (strain ATCC 367 / BCRC 12310 / CIP 105137 / JCM 1170 / LMG 11437 / NCIMB 947 / NCTC 947) (Lactobacillus brevis): coaD (Q03QM5)
- Limosilactobacillus fermentum (strain NBRC 3956 / LMG 18251) (Lactobacillus fermentum): coaD (B2GBB0)
- Limosilactobacillus reuteri (strain DSM 20016) (Lactobacillus reuteri): coaD (A5VJ82)

This is EC 2.7.7.3, pantetheine-phosphate adenylyltransferase.
Other names: 3'-dephospho-CoA pyrophosphorylase; dephospho-CoA diphosphorylase; dephospho-CoA pyrophosphorylase; dephospho-coenzyme A pyrophosphorylase; phosphopantetheine adenylyltransferase; PPAT
Class: Transferases (EC 2.-.-.-) > Transferring phosphorus-containing groups (EC 2.7.-.-) > Nucleotidyltransferases (EC 2.7.7.-)
Comments:
- The enzyme from several bacteria (e.g. Escherichia coli, Bacillus subtilis and Haemophilus influenzae) has been shown to be bifunctional and also to possess the activity of EC 2.3.1.157. (part 1 of 2)
